Candidate Homo sapiens genes, from OCR of the figure and alias matching: GIP, NOX1, GPX4

Caption: Schematic depicting the regulation of Nrf2 and Nox1 by GIP during glutamate-induced ferroptosis in HT-22 cells. Excessive glutamate inactivates GPX4 function to induce lipid ROS accumulation. Overexpression of GIP attenuates ferroptosis by regulating Nrf2 and Nox1 ferroptosis factor through MAPK signal pathway. G1/S phase arrest induced by ferroptosis can be normalised in GIP-overexpressing HT-22 cells.
Paper: Protective Effect of GIP against Monosodium Glutamate-Induced Ferroptosis in Mouse Hippocampal HT-22 Cells through the MAPK Signaling Pathway. Jiwon Ko, et al. Antioxidants (Basel). 2022 Feb;11(2):189. PMC8868324, F7
Pathway figure: Protective Effect of GIP against Monosodium Glutamate-Induced Ferroptosis in Mouse Hippocampal HT-22 Cells through the MAPK Signaling Pathway
